Pathway figure: Signaling pathways over-represented by genetic variants and differentially expressed genes Over-represented pathways and related genes are plotted
Paper: Intra-Strain Genetic Variation of Platyfish (Xiphophorus maculatus) Strains Determines Tumorigenic Trajectory. Yuan Lu, et al. Front Genet. 2020;11:562594. PMC7573281, F4
Automatic matches of the figure's words to Homo sapiens gene names (unchecked): GP6, COL6A2, COL7A1, COL9A3, OGG1, PLCG2, APEX1, RHOG, SNAP25, SYN2, POLG, POLB, POLE, THBS1, CADM1, FEN1, PCNA, LIG1, KALRN, ITSN2, FARP1, RAC1

Caption: Signaling pathways over-represented by genetic variants and differentially expressed genes Over-represented pathways and related genes are plotted. Blue highlighted genes indicate the presence of a pathway component from either the genetic variants data set or DEG dataset.
